Curated chemical-gene interactions, Comparative Toxicogenomics Database
Organism: Canis lupus familiaris

Effects on cell and tissue processes:
- [Cyclosporine results in decreased glycosphingolipid biosynthetic process] which results in decreased abundance of the compound, in Madin Darby Canine Kidney Cells (PMID 14662772)
- [Ketoconazole results in decreased glycosphingolipid biosynthetic process] which results in decreased abundance of the compound, in Madin Darby Canine Kidney Cells (PMID 14662772)

Compound: Lactosylceramides (MeSH D007790)
